CD34 (CD34 molecule)
Signalling relations curated in SPIKE. Organism: Homo sapiens.

Upstream: NF-Y activates (+) CD34 by transcription regulation [Radomska 1999, PMID 10572091]